MNXR202350: reaction in the MetaNetX namespace

Reaction: reduced [NADPH--hemoprotein reductase] + all-trans-4-hydroxyretinoate + O2 = oxidized [NADPH--hemoprotein reductase] + all-trans-4-oxoretinoate + 2 H2O
Not balanced or not checked.
Compounds:
- reduced [NADPH--hemoprotein reductase] (MNXM1090405; rheaG:11964)
- all-trans-4-hydroxyretinoate (MNXM1107685; chebi:134178), C20H27O3, charge -1, SMILES CC1=C(/C=C/C(C)=C/C=C/C(C)=C/C(=O)[O-])C(C)(C)CCC1O
- O2 (MNXM735438; chebi:15379), O2, charge 0, SMILES O=O
- oxidized [NADPH--hemoprotein reductase] (MNXM1090406; rheaG:11965)
- all-trans-4-oxoretinoate (MNXM6902; chebi:134186), C20H25O3, charge -1, SMILES CC1=C(/C=C/C(C)=C/C=C/C(C)=C/C(=O)[O-])C(C)(C)CCC1=O
- H2O (WATER; mnx:WATER), H2O, charge 0, SMILES [H]O[H]

The same reaction in each source database:
- Rhea 75851: all-trans-4-hydroxyretinoate + reduced [NADPH--hemoprotein reductase] + O2 = all-trans-4-oxoretinoate + oxidized [NADPH--hemoprotein reductase] + 2 H2O + H(+)
